Possible Homo sapiens genes, matched automatically to the figure's text: RAC1, CDK5, NIT2, MED1, PRF1, CIB2, ROS1, CIB1, CLP1

Caption: Overview of regulatory network for fungal dimorphism in U. maydis. The filamentous growth of U. maydis can be triggered through a few pathways: the cyclic-AMP/protein kinase A (cAMP/PKA) pathway, the mitogen-activated kinase (MAPK) pathway and the GTPase-mediated signaling pathway. These signal transductions trigger the alteration of transcriptional network that activates downstream effectors for morphogenesis. Details of molecular players in the figure can be found in .
Paper: Investigating the Smuts: Common Cues, Signaling Pathways, and the Role of MAT in Dimorphic Switching and Pathogenesis. Teeratas Kijpornyongpan, et al. J Fungi (Basel). 2020 Dec;6(4):368. PMC7766764, F4
Pathway figure: Regulatory network for fungal dimorphism in U
